Curated chemical-gene interactions, Comparative Toxicogenomics Database (part 2 of 2)
Organism: Rattus norvegicus

- Apigenin inhibits the reaction [the compound results in decreased expression of ATP6 protein] (PMID 30107153)
- Apigenin inhibits the reaction [the compound results in decreased expression of ATP8 mRNA] (PMID 30107153)
- Apigenin inhibits the reaction [the compound results in decreased expression of ATP8 protein] (PMID 30107153)
- 4-phenylbutyric acid inhibits the reaction [the compound results in increased expression of BAX protein] (PMID 33651226)
- Apigenin inhibits the reaction [the compound results in increased expression of BAX mRNA] (PMID 30107153)
- Apigenin inhibits the reaction [the compound results in increased expression of BAX protein] (PMID 30107153)
- 4-phenylbutyric acid inhibits the reaction [the compound results in decreased expression of BCL2 protein] (PMID 33651226)
- Apigenin inhibits the reaction [the compound results in decreased expression of BCL2 mRNA] (PMID 30107153)
- Cyclosporine inhibits the reaction [ginsenoside Rb1 inhibits the reaction [the compound results in increased cleavage of CASP1 protein]] (PMID 38373586)
- ginsenoside Rb1 inhibits the reaction [the compound results in increased cleavage of CASP1 protein] (PMID 38373586)
- 4-phenylbutyric acid inhibits the reaction [the compound results in increased expression of and results in increased cleavage of CASP12 protein] (PMID 33651226)
- the compound results in increased expression of and results in increased cleavage of CASP12 protein (PMID 33651226)
- 4-phenylbutyric acid inhibits the reaction [the compound results in increased cleavage of CASP3 protein] (PMID 33651226)
- Apigenin inhibits the reaction [the compound results in increased cleavage of CASP3 protein] (PMID 30107153)
- Apigenin inhibits the reaction [the compound results in increased expression of CASP3 mRNA] (PMID 30107153)
- the compound results in increased expression of and results in increased cleavage of CASP8 protein (PMID 34915118)
- 4-phenylbutyric acid inhibits the reaction [the compound results in increased cleavage of CASP9 protein] (PMID 33651226)
- the compound results in increased expression of and results in increased cleavage of CASP9 protein (PMID 30107153)
- Apigenin inhibits the reaction [the compound results in increased expression of and results in increased cleavage of CASP9 protein] (PMID 30107153)
- Apigenin inhibits the reaction [the compound results in increased expression of CASP9 mRNA] (PMID 30107153)
- Apigenin inhibits the reaction [the compound results in increased expression of COX17 mRNA] (PMID 30107153)
- Apigenin inhibits the reaction [the compound results in increased expression of COX17 protein] (PMID 30107153)
- 4-phenylbutyric acid inhibits the reaction [the compound results in increased phosphorylation of DDIT3 protein] (PMID 33651226)
- 4-phenylbutyric acid inhibits the reaction [the compound results in increased expression of and results in increased phosphorylation of DNM1L protein] (PMID 33651226)
- the compound results in increased expression of and results in increased phosphorylation of DNM1L protein (PMID 33651226)
- Diosgenin inhibits the reaction [the compound results in increased expression of DNM1L protein] (PMID 35149085)
- 4-phenylbutyric acid inhibits the reaction [the compound results in increased expression of and results in increased phosphorylation of EIF2AK3 protein] (PMID 33651226)
- the compound results in increased expression of and results in increased phosphorylation of EIF2AK3 protein (PMID 33651226)
- 4-phenylbutyric acid inhibits the reaction [the compound results in increased expression of and results in increased phosphorylation of ERN1 protein] (PMID 33651226)
- the compound results in increased expression of and results in increased phosphorylation of ERN1 protein (PMID 33651226)
- 4-phenylbutyric acid inhibits the reaction [the compound results in increased expression of FIS1 protein] (PMID 33651226)
- [the compound results in decreased activity of GAPDH protein] which results in decreased reduction of Arsenates (PMID 16322075)
- Cyclosporine inhibits the reaction [ginsenoside Rb1 inhibits the reaction [the compound results in increased cleavage of GSDMD protein]] (PMID 38373586)
- ginsenoside Rb1 inhibits the reaction [the compound results in increased cleavage of GSDMD protein] (PMID 38373586)
- ginsenoside Rb1 inhibits the reaction [the compound results in increased secretion of IL18 protein] (PMID 38373586)
- ginsenoside Rb1 inhibits the reaction [the compound results in increased secretion of IL1B protein] (PMID 38373586)
- [glycidol co-treated with the compound] results in increased expression of IL1B protein (PMID 33187795)
- [the compound co-treated with Diosgenin] results in increased lipidation of MAP1LC3B protein (PMID 35149085)
- the compound inhibits the reaction [Diosgenin results in decreased lipidation of MAP1LC3B protein] (PMID 35149085)
- the compound results in increased lipidation of and results in increased localization of MAP1LC3B protein (PMID 38373586)
- Cyclosporine inhibits the reaction [ginsenoside Rb1 promotes the reaction [the compound results in increased lipidation of and results in increased localization of MAP1LC3B protein]] (PMID 38373586)
- ginsenoside Rb1 promotes the reaction [the compound results in increased lipidation of and results in increased localization of MAP1LC3B protein] (PMID 38373586)
- Diosgenin inhibits the reaction [the compound results in decreased expression of MFN2 protein] (PMID 35149085)
- [glycidol co-treated with the compound] results in increased phosphorylation of MLKL protein (PMID 33187795)
- the compound promotes the reaction [glycidol results in increased expression of NLRP3 protein] (PMID 33187795)
- Cyclosporine inhibits the reaction [ginsenoside Rb1 inhibits the reaction [the compound results in increased expression of NLRP3 protein]] (PMID 38373586)
- ginsenoside Rb1 inhibits the reaction [the compound results in increased expression of NLRP3 protein] (PMID 38373586)
- glycidol promotes the reaction [the compound results in increased expression of NLRP3 protein] (PMID 33187795)
- Cyclosporine inhibits the reaction [ginsenoside Rb1 inhibits the reaction [the compound results in decreased expression of PARK protein]] (PMID 38373586)
- ginsenoside Rb1 inhibits the reaction [the compound results in decreased expression of PARK protein] (PMID 38373586)
- TFEB protein promotes the reaction [ginsenoside Rb1 inhibits the reaction [the compound results in decreased expression of PARK protein]] (PMID 38373586)
- Cyclosporine inhibits the reaction [ginsenoside Rb1 inhibits the reaction [the compound results in decreased expression of PINK1 protein]] (PMID 38373586)
- ginsenoside Rb1 inhibits the reaction [the compound results in decreased expression of PINK1 protein] (PMID 38373586)
- TFEB protein promotes the reaction [ginsenoside Rb1 inhibits the reaction [the compound results in decreased expression of PINK1 protein]] (PMID 38373586)
- [glycidol co-treated with the compound] results in increased phosphorylation of RIPK3 protein (PMID 33187795)
- Apigenin inhibits the reaction [the compound results in decreased expression of SDHA mRNA] (PMID 30107153)
- the compound promotes the reaction [glycidol results in increased expression of SQSTM1 protein] (PMID 33187795)
- Cyclosporine inhibits the reaction [ginsenoside Rb1 inhibits the reaction [the compound results in increased expression of SQSTM1 protein]] (PMID 38373586)
- ginsenoside Rb1 inhibits the reaction [the compound results in increased expression of SQSTM1 protein] (PMID 38373586)
- glycidol promotes the reaction [the compound results in increased expression of SQSTM1 protein] (PMID 33187795)
- TFEB protein promotes the reaction [ginsenoside Rb1 inhibits the reaction [the compound results in increased expression of SQSTM1 protein]] (PMID 38373586)
- the compound results in decreased expression of and affects the localization of TFEB protein (PMID 38373586)
- ginsenoside Rb1 inhibits the reaction [the compound results in decreased expression of and affects the localization of TFEB protein] (PMID 38373586)
- Apigenin inhibits the reaction [the compound results in decreased expression of UQCRQ mRNA] (PMID 30107153)
- 4-phenylbutyric acid inhibits the reaction [the compound results in increased expression of XBP1 protein alternative form] (PMID 33651226)

Effects on cell and tissue processes:
- the compound affects adult feeding behavior (PMID 30107153)
- Apigenin inhibits the reaction [the compound affects adult feeding behavior] (PMID 30107153)
- the compound results in decreased apoptotic chromosome condensation, in Seminiferous Tubules, Epithelial Cells (PMID 35063618)
- the compound promotes the reaction [glycidol results in increased autophagy], in Kidney, Cell Line (PMID 33187795)
- the compound results in increased autophagy, in Kidney, Cell Line (PMID 33187795)
- glycidol promotes the reaction [the compound results in increased autophagy], in Kidney, Cell Line (PMID 33187795)
- the compound results in decreased C-5 methylation of cytosine, in Kidney, Epithelial Cells, Cell Line (PMID 27884059)
- the compound results in increased cell death, in Inferior Colliculi, Astrocytes (PMID 17803981)
- the compound results in increased cell death, in Kidney, Cell Line (PMID 33187795)
- glycidol promotes the reaction [the compound results in increased cell death], in Kidney, Cell Line (PMID 33187795)
- the compound results in decreased cell redox homeostasis, in Testis (PMID 35088268)
- the compound promotes the reaction [glycidol results in decreased cellular metabolic process], in Kidney, Cell Line (PMID 33187795)
- the compound results in decreased cellular metabolic process, in Kidney, Cell Line (PMID 33187795)
- ATG5 protein affects the reaction [the compound promotes the reaction [glycidol results in decreased cellular metabolic process]], in Kidney, Cell Line (PMID 33187795)
- ATG5 protein affects the reaction [the compound results in decreased cellular metabolic process], in Kidney, Cell Line (PMID 33187795)
- ATG5 protein affects the reaction [glycidol promotes the reaction [the compound results in decreased cellular metabolic process]], in Kidney, Cell Line (PMID 33187795)
- Chloroquine inhibits the reaction [the compound promotes the reaction [glycidol results in decreased cellular metabolic process]], in Kidney, Cell Line (PMID 33187795)
- Chloroquine inhibits the reaction [the compound results in decreased cellular metabolic process], in Kidney, Cell Line (PMID 33187795)
- Chloroquine inhibits the reaction [glycidol promotes the reaction [the compound results in decreased cellular metabolic process]], in Kidney, Cell Line (PMID 33187795)
- glycidol promotes the reaction [the compound results in decreased cellular metabolic process], in Kidney, Cell Line (PMID 33187795)
- necrostatin-1 affects the reaction [ATG5 protein affects the reaction [the compound promotes the reaction [glycidol results in decreased cellular metabolic process]]], in Kidney, Cell Line (PMID 33187795)
- necrostatin-1 affects the reaction [ATG5 protein affects the reaction [the compound results in decreased cellular metabolic process]], in Kidney, Cell Line (PMID 33187795)
- necrostatin-1 affects the reaction [ATG5 protein affects the reaction [glycidol promotes the reaction [the compound results in decreased cellular metabolic process]]], in Kidney, Cell Line (PMID 33187795)
- necrostatin-1 inhibits the reaction [the compound promotes the reaction [glycidol results in decreased cellular metabolic process]], in Kidney, Cell Line (PMID 33187795)
- necrostatin-1 inhibits the reaction [the compound results in decreased cellular metabolic process], in Kidney, Cell Line (PMID 33187795)
- necrostatin-1 inhibits the reaction [glycidol promotes the reaction [the compound results in decreased cellular metabolic process]], in Kidney, Cell Line (PMID 33187795)
- the compound affects creatinine metabolic process, in Serum (PMID 30107153)
- Apigenin inhibits the reaction [the compound affects creatinine metabolic process], in Serum (PMID 30107153)
- the compound results in decreased germ cell development, in Seminiferous Tubules (PMID 35063618)
- the compound results in decreased germ cell development, in Epididymis (PMID 35063618)
- [the compound results in decreased germ cell development] which results in decreased spermatogenesis, in Seminiferous Tubules (PMID 35063618)
- the compound results in increased leukocyte migration involved in inflammatory response, in Kidney (PMID 34915118)
- the compound results in increased leukocyte migration involved in inflammatory response, in Kidney Tubules, Proximal (PMID 37162024)
- the compound results in decreased maintenance of blood-brain barrier, in Blood-Brain Barrier (PMID 26025059)
- 4-phenylbutyric acid inhibits the reaction [the compound affects mitochondrial membrane organization], in Kidney, Mitochondrial Membranes (PMID 33651226)
- the compound affects mitochondrial membrane organization, in Kidney, Mitochondrial Membranes (PMID 33651226)
- the compound results in increased necrotic cell death, in Kidney Tubules, Proximal, Cells (PMID 37162024)
- the compound results in increased negative regulation of cell population proliferation, in Kidney, Epithelial Cells, Cell Line (PMID 27884059)
- the compound results in increased negative regulation of mitochondrial membrane potential, in Kidney Tubules, Epithelial Cells, Cell Line (PMID 38373586)
- ginsenoside Rb1 inhibits the reaction [the compound results in increased negative regulation of mitochondrial membrane potential], in Kidney Tubules, Epithelial Cells, Cell Line (PMID 38373586)
- the compound results in increased positive regulation of cell death, in Inferior Colliculi, Microglia (PMID 26025059)
- the compound results in increased positive regulation of cell death, in Inferior Colliculi, Astrocytes (PMID 26025059)
- the compound results in increased positive regulation of lipid catabolic process, in Testis (PMID 35088268)
- [ginsenoside Rb1 results in increased positive regulation of mitophagy] inhibits the reaction [the compound results in increased positive regulation of pyroptosis], in Kidney Tubules, Epithelial Cells, Cell Line (PMID 38373586)
- the compound results in increased positive regulation of pyroptosis, in Kidney Tubules, Epithelial Cells, Cell Line (PMID 38373586)
- ginsenoside Rb1 inhibits the reaction [the compound results in increased positive regulation of pyroptosis], in Kidney Tubules, Epithelial Cells, Cell Line (PMID 38373586)
- TFEB protein promotes the reaction [ginsenoside Rb1 inhibits the reaction [the compound results in increased positive regulation of pyroptosis]], in Kidney Tubules, Epithelial Cells, Cell Line (PMID 38373586)
- the compound results in increased positive regulation of reactive oxygen species biosynthetic process, in Kidney Tubules, Epithelial Cells, Cell Line (PMID 38373586)
- [the compound co-treated with Diosgenin] results in increased protein lipidation, in Liver (PMID 35149085)
- [[the compound co-treated with Diosgenin] results in increased protein lipidation] which results in increased lipidation of MAP1LC3B protein, in Liver (PMID 35149085)
- the compound inhibits the reaction [[Diosgenin results in decreased protein lipidation] which results in decreased lipidation of MAP1LC3B protein], in Liver (PMID 35149085)
- the compound results in increased protein lipidation, in Kidney, Cell Line (PMID 33187795)
- the compound affects regulation of mitochondrial membrane potential, in Kidney (PMID 30107153)
- the compound affects regulation of mitochondrial membrane potential, in Kidney, Cell Line, Mitochondria (PMID 33187795)
- Apigenin inhibits the reaction [the compound affects regulation of mitochondrial membrane potential], in Kidney (PMID 30107153)
- glycidol promotes the reaction [the compound affects regulation of mitochondrial membrane potential], in Kidney, Cell Line, Mitochondria (PMID 33187795)
- the compound affects spermatogenesis, in Testis (PMID 35088268)
- the compound results in decreased sperm motility, in Testis (PMID 35063618, 35088268)
- the compound affects testosterone secretion, in Serum (PMID 35063618)
- [the compound affects testosterone secretion] which results in decreased secretion of Testosterone, in Serum (PMID 35063618)
- the compound affects urate metabolic process, in Serum (PMID 30107153)
- Apigenin inhibits the reaction [the compound affects urate metabolic process], in Serum (PMID 30107153)

Compound: alpha-Chlorohydrin (MeSH D000517)
